A human disease entry

[Genes]
- RDH11 (retinol dehydrogenase 11)

[Pathways]
- Retinol metabolism (hsa00830)

Name of this disease: Retinal dystrophy, juvenile cataracts, and short stature syndrome
KEGG disease H02292
Category: Congenital malformation

Retinal dystrophy, juvenile cataracts, and short stature syndrome (RDJCSS) is an autosomal recessive retinitis pigmentosa with systemic features, including facial dysmorphologies, psychomotor developmental delays, learning disabilities and short stature. RDJCSS is caused by nonsense mutations in retinol dehydrogenase RDH11. In the eye, RDH11 has an oxidoreductive function in the visual cycle.

[Classification]
- Human diseases in ICD-11 classification > 20 Developmental anomalies > Multiple developmental anomalies or syndromes > LD21  Syndromes with eye anomalies as a major feature

[Cross-references]
- ICD-11: LD21.Y
- OMIM: 616108

[References]
- Xie YA et al. New syndrome with retinitis pigmentosa is caused by nonsense mutations in retinol dehydrogenase RDH11. Hum Mol Genet 23:5774-80 (2014) doi:10.1093/hmg/ddu291
